# TBL1Y (transducin beta like 1 Y-linked)

Organism: Homo sapiens
Source: CollecTRI2
Regulator class: transcription cofactor
Content: signed links from curated resources and from text mining of abstracts (ExTRI2); counts in brackets are statements of an increase or a decrease

Activated targets (4):
- MMP13 (matrix metallopeptidase 13): ExTRI2; PMID 26369384
- ZEB1 (zinc finger E-box binding homeobox 1): ExTRI2; PMID 30705280
- CDKN1A (cyclin dependent kinase inhibitor 1A): ExTRI2; PMID 24449765
- MYC (MYC proto-oncogene, bHLH transcription factor): ExTRI2; PMID 32068780

Repressed targets (6):
- CDH1 (cadherin 1): ExTRI2; PMID 30705280
- CTNNB1 (catenin beta 1): ExTRI2; PMID 20181957
- GPS2 (G protein pathway suppressor 2): ExTRI2 (0 up, 2 down); PMID 26070566
- NCOR1 (nuclear receptor corepressor 1): ExTRI2; PMID 21240272
- NCOR2 (nuclear receptor corepressor 2): ExTRI2 (1 up, 1 down); PMID 21240272, 15494311
- PIK3R1 (phosphoinositide-3-kinase regulatory subunit 1): ExTRI2; PMID 26070712
